serotonin degradation
Source: HumanCyc, through Pathway Commons. Organism: Homo sapiens.
The pairs below are inferred automatically from reactions and complexes. Any citations are for those, not for the pair itself.

Network:
ADH1B catalyses a step that precedes the step catalysed by SULT1A1, UGT2B11 [PMID 10336614]; SULT1A2 [PMID 447677, 10336614].
ADH6 catalyses a step that precedes the step catalysed by SULT1A1, UGT2B11; SULT1A2 [PMID 447677].
MAOA catalyses a step that precedes the step catalysed by ADH1B [PMID 3466164, 8920635, 9653080, 10336614, 11812236, 15035803]; ADH6 [PMID 3466164, 8920635, 9653080, 11812236, 15035803]; ALDH2 [PMID 3526948, 4156831, 8605195, 10631996, 11134050, 11812236]; ALDH3A2 [PMID 3996536, 4156831, 8920635, 9653080, 9884322, 9924972 and 5 more].
serotonin(1+) is consumed under control of MAOA [PMID 2764901, 6408492, 8211186, 8920635, 9653080, 11134050 and 2 more]; SULT1A3 [PMID 17908235].
(5-hydroxyindol-3-yl)acetaldehyde is consumed under control of ADH1B [PMID 10336614]; ADH6, ALDH3A2; ALDH2 [PMID 3526948, 8778744, 11306106, 17010132].
UDP-alpha-D-glucuronate(3-) is consumed under control of UGT2B11 [PMID 1339448, 1352209, 2229315, 2249376, 2627761, 3090812 and 19 more].
3'-phosphonato-5'-adenylyl sulfate(4-) is consumed under control of SULT1A1 [PMID 6950087, 8126143, 8697101, 9034160, 9463486, 9566739 and 11 more]; SULT1A2 [PMID 447677, 8697101, 9566739, 9852044, 11154739, 11535246 and 3 more]; SULT1A3 [PMID 3860259, 6139755, 6770210, 6950087, 8126143, 9463486 and 11 more].
5-Hydroxytryptophol is consumed under control of SULT1A1 [PMID 11181495]; SULT1A2 [PMID 447677]; UGT2B11.
serotonin(1+) is used to produce 8-oxoadenine, adenosine 3',5'-bismonophosphate(4-); (5-hydroxyindol-3-yl)acetaldehyde, ammonium, hydrogen peroxide [PMID 2764901, 6408492, 8920635, 9653080, 11134050, 15035803].
L-cysteine zwitterion is used to produce [2-hydroxy-3-(phenoxycarbonyl)phenyl]oxidanesulfonic acid.
(5-hydroxyindol-3-yl)acetaldehyde is used to produce (5-hydroxyindol-3-yl)acetate, [2-hydroxy-3-(phenoxycarbonyl)phenyl]oxidanesulfonic acid; 5-Hydroxytryptophol [PMID 10336614].
UDP-alpha-D-glucuronate(3-) is used to produce 5-Hydroxytryptophol glucuronide; UDP(3-) [PMID 1339448, 1352209, 1503811, 2229315, 2249376, 2627761 and 65 more].
3'-phosphonato-5'-adenylyl sulfate(4-) is used to produce 8-oxoadenine; adenosine 3',5'-bismonophosphate(4-) [PMID 1147079, 1330860, 1554716, 1588921, 1898735, 1899619 and 116 more].
5-Hydroxytryptophol is used to produce 5-Hydroxytryptophol glucuronide, UDP(3-), adenosine 3',5'-bismonophosphate(4-).
ADH1B controls production of 5-Hydroxytryptophol [PMID 10336614].
ADH6 controls production of 5-Hydroxytryptophol.
ALDH2 controls production of (5-hydroxyindol-3-yl)acetate [PMID 3526948].
ALDH3A2 controls production of (5-hydroxyindol-3-yl)acetate.
MAOA controls production of hydrogen peroxide [PMID 2764901, 3996536, 4156831, 4398930, 6408492, 8211186 and 12 more]; ammonium [PMID 2764901, 3996536, 4156831, 6408492, 8255365, 8920635 and 9 more]; (5-hydroxyindol-3-yl)acetaldehyde [PMID 2764901, 6408492, 8920635, 9653080, 11134050, 11812236 and 1 more].
SULT1A1 controls production of adenosine 3',5'-bismonophosphate(4-) [PMID 6950087, 8126143, 8697101, 9034160, 9463486, 9566739 and 11 more].
SULT1A2 controls production of adenosine 3',5'-bismonophosphate(4-) [PMID 447677, 8697101, 9566739, 9852044, 11154739, 11535246 and 3 more].
SULT1A3 controls production of 8-oxoadenine [PMID 17908235]; adenosine 3',5'-bismonophosphate(4-) [PMID 3860259, 6139755, 6770210, 6950087, 8126143, 9463486 and 11 more].
UGT2B11 controls production of 5-Hydroxytryptophol glucuronide; UDP(3-) [PMID 1339448, 1352209, 2229315, 2249376, 2627761, 3090812 and 17 more].
serotonin(1+) reacts with 3'-phosphonato-5'-adenylyl sulfate(4-).
L-cysteine zwitterion reacts with (5-hydroxyindol-3-yl)acetaldehyde.
Each of UDP-alpha-D-glucuronate(3-), 3'-phosphonato-5'-adenylyl sulfate(4-) reacts with 5-Hydroxytryptophol.

Genes (9): ADH1B, ADH6, ALDH2, ALDH3A2, MAOA, SULT1A1, SULT1A2, SULT1A3, UGT2B11
Small molecules (14): (5-hydroxyindol-3-yl)acetaldehyde; (5-hydroxyindol-3-yl)acetate; 3'-phosphonato-5'-adenylyl sulfate(4-); 5-Hydroxytryptophol; 5-Hydroxytryptophol glucuronide; 8-oxoadenine; L-cysteine zwitterion; UDP(3-); UDP-alpha-D-glucuronate(3-); [2-hydroxy-3-(phenoxycarbonyl)phenyl]oxidanesulfonic acid; adenosine 3',5'-bismonophosphate(4-); ammonium; hydrogen peroxide; serotonin(1+)